# Peroxisome biogenesis disorders
Organism: Homo sapiens
Source: DisGeNet, disease

Members (11):
- PEX1, PEX10, PEX12, PEX13, PEX14, PEX16, PEX19, PEX2, PEX26, PEX3, PEX6